Pathway figure: Aberrant Notch Signaling Pathway as a Potential Mechanism of Central Precocious Puberty
Paper: Aberrant Notch Signaling Pathway as a Potential Mechanism of Central Precocious Puberty. Young Suk Shim, et al. Int J Mol Sci. 2022 Mar;23(6):3332. PMC8950842, F2

Caption: Schematic illustration of Notch receptors.
